MNXR114056: reaction in the MetaNetX namespace

Reaction: 3-[(2-aminoethyl)sulfanyl]-6-ethyl-7-oxo-1-azabicyclo[3.2.0]heptane-2-carboxylic acid (MNXM147061) = 3-[(2-aminoethyl)sulfanyl]-6-methyl-7-oxo-1-azabicyclo[3.2.0]heptane-2-carboxylic acid (MNXM147443)
Not balanced or not checked.
Compounds:
- 3-[(2-aminoethyl)sulfanyl]-6-ethyl-7-oxo-1-azabicyclo[3.2.0]heptane-2-carboxylic acid (MNXM147061; chebi:132289), C11H18N2O3S, charge 0, SMILES CCC1C(=O)N2C1CC(SCCN)C2C(=O)O
- 3-[(2-aminoethyl)sulfanyl]-6-methyl-7-oxo-1-azabicyclo[3.2.0]heptane-2-carboxylic acid (MNXM147443; chebi:132290), C10H16N2O3S, charge 0, SMILES CC1C(=O)N2C1CC(SCCN)C2C(=O)O
EC numbers: 2.1.1.-

The same reaction in each source database:
- KEGG R10738: C20818 <=> C20819
